# Notch 3
KEGG ortholog K20995
Symbol: NOTCH3

[Pathways]
- Endocrine resistance (map01522)
- Dorso-ventral axis formation (map04320)
- Notch signaling pathway (map04330)
- Apelin signaling pathway (map04371)
- Th1 and Th2 cell differentiation (map04658)
- Thyroid hormone signaling pathway (map04919)
- Human papillomavirus infection (map05165)
- Pathways in cancer (map05200)
- MicroRNAs in cancer (map05206)
- Breast cancer (map05224)

[Diseases]
- Cerebral autosomal dominant arteriopathy with subcortical infarcts and leucoencephalopathy (H00536)
- Cerebral autosomal recessive arteriopathy with subcortical infarcts and leukoencephalopathy (H01757)
- Lateral meningocele syndrome (H01893)
- Infantile myofibromatosis (H01910)

[Genes in model organisms]
- Homo sapiens (human): NOTCH3
- Mus musculus (house mouse): Notch3
- Rattus norvegicus (rat): Notch3
- Danio rerio (zebrafish): notch3

[References]
- Joutel A et al. Notch3 mutations in CADASIL, a hereditary adult-onset condition causing stroke and dementia. Nature 383:707-10 (1996) PMID:8878478
